Events in order:
1. Molecular initiating event: Deposition of Energy [molecular level]
2. Key event: Increase, DNA strand breaks [molecular level]
3. Key event: Increase, Oocyte apoptosis [cellular level]
4. Key event: Decrease, Oogenesis [organ level]
5. Adverse outcome: Reduction, Cumulative fecundity and spawning [individual level]
6. Adverse outcome: Decrease, Population growth rate [population level]

Causal links:
- Deposition of Energy leads to Increase, DNA strand breaks (adjacent)
- Increase, DNA strand breaks leads to Increase, Oocyte apoptosis (adjacent)
- Increase, Oocyte apoptosis leads to Decrease, Oogenesis (adjacent)
- Decrease, Oogenesis leads to Reduction, Cumulative fecundity and spawning (adjacent)
- Reduction, Cumulative fecundity and spawning leads to Decrease, Population growth rate (adjacent)

Prototypical stressors: Gamma radiation; Ionizing Radiation

Taxa (evidence): mice (high), Daphnia magna
Life stages: Adult, reproductively mature (high)
Sex: Female (high)

Name: Deposition of energy leading to population decline via DNA strand breaks and oocyte apoptosis
Adverse outcome pathway 238, AOP-Wiki. Short name: Deposition of energy leading to population decline via DSB and apoptosis

Evidence for chemical initiation (Deposition of Energy):
It is well documented that ionizing radiation( (eg. X-rays, gamma, photons, alpha, beta, neutrons, heavy ions) leads to energy deposition on the atoms and molecules of the substrate. Many studies, have demonstrated that the type of radiation and distance from source has an impact on the pattern of energy deposition (Alloni, et al. 2014). High linear energy transfer (LET) radiation has been associated with higher-energy deposits (Liamsuwan et al., 2014) that are more densely-packed and cause more complex effects within the particle track (Hada and Georgakilas, 2008; Okayasu, 2012ab; Lorat et al., 2015; Nikitaki et al., 2016) in comparison to low LET radiation. Parameters such as mean lineal energy, dose mean lineal energy, frequency mean specific energy and dose mean specific energy can impact track structure of the traversed energy into a medium (Friedland et al., 2017). The detection of energy deposition by ionizing radiation can be demonstrated with the use of fluorescent nuclear track detectors (FNTDs). FNTDs used in conjunction with fluorescent microscopy, are able to visualize radiation tracks produced by ionizing radiation (Niklas et al., 2013; Kodaira et al., 2015; Sawakuchi and Akselrod, 2016). In addition, these FNTD chips can quantify the LET of primary and secondary radiation tracks up to 0.47 keV/um (Sawakuchi and Akselrod, 2016). This co-visualization of the radiation tracks and the cell markers enable the mapping of the radiation trajectory to specific cellular compartments, and the identification of accrued damage (Niklas et al., 2013; Kodaira et al., 2015). There are no known chemical initiators or prototypes that can mimic the MIE.

Regulatory relevance (Reduction, Cumulative fecundity and spawning):
Cumulative fecundity is the most apical endpoint considered in the OECD 229 Fish Short Term Reproduction Assay. The OECD 229 assay serves as screening assay for endocrine disruption and associated reproductive impairment (OECD 2012). Fecundity is also an important apical endpoint in the Medaka Extended One Generation Reproduction Test (MEOGRT; OECD Test Guideline 240; OECD 2015).
A variety of fish life cycle tests also include cumulative fecundity as an endpoint (OECD 2008).

Regulatory relevance (Decrease, Population growth rate):
Maintenance of sustainable fish and wildlife populations (i.e., adequate to ensure long-term delivery of valued ecosystem services) is a widely accepted regulatory goal upon which risk assessments and risk management decisions are based.